Reaction: H(+) + cholest-5-ene + O2 + NADPH = NADP(+) + 5,6alpha-epoxy-5alpha-cholestane + H2O
Mass and charge balanced.
Compounds:
- H(+) (MNXM1; mnx:PROTON), H, charge 1, SMILES [H+]
- cholest-5-ene (MNXM6210; chebi:28810), C27H46, charge 0, SMILES CC(C)CCC[C@@H](C)[C@H]1CC[C@H]2[C@@H]3CC=C4CCCC[C@]4(C)[C@H]3CC[C@]12C
- O2 (MNXM735438; chebi:15379), O2, charge 0, SMILES O=O
- NADPH (MNXM738702; chebi:57783), C21H26N7O17P3, charge -4, SMILES NC(=O)C1=CN([C@@H]2O[C@H](COP(=O)([O-])OP(=O)([O-])OC[C@H]3O[C@@H](N4C=NC5=C4N=CN=C5N)[C@H](OP(=O)([O-])[O-])[C@@H]3O)[C@@H](O)[C@H]2O)C=CC1
- NADP(+) (MNXM5; chebi:58349), C21H25N7O17P3, charge -3, SMILES NC(=O)C1=CC=C[N+]([C@@H]2O[C@H](COP(=O)([O-])OP(=O)([O-])OC[C@H]3O[C@@H](N4C=NC5=C4N=CN=C5N)[C@H](OP(=O)([O-])[O-])[C@@H]3O)[C@@H](O)[C@H]2O)=C1
- 5,6alpha-epoxy-5alpha-cholestane (MNXM6914; chebi:27634), C27H46O, charge 0, SMILES CC(C)CCC[C@@H](C)[C@H]1CC[C@H]2[C@@H]3C[C@@H]4O[C@@]45CCCC[C@]5(C)[C@H]3CC[C@]12C
- H2O (WATER; mnx:WATER), H2O, charge 0, SMILES [H]O[H]

The same reaction in each source database:
- KEGG: 5-Cholestene + NADPH + Oxygen + H+ <=> 5,6alpha-Epoxy-5alpha-cholestane + NADP+ + H2O
- ModelSEED: NADPH + O2 + H+ + 5-Cholestene = H2O + NADP + 5,6alpha-Epoxy-5alpha-cholestane

Names: R04790
EC numbers: 1.14.13.-
Source identifiers: KEGG R04790, ModelSEED rxn11621
MetaNetX MNXR109118
